Curated chemical-gene interactions, Comparative Toxicogenomics Database
Organism: organism not stated

The compound results in decreased activity of protein:
- MME (PMID 16085334)

Compound: candoxatrilat (MeSH C060942)
